Bosentan
Cricetinae, Comparative Toxicogenomics Database, MeSH D000077300

Bosentan results in decreased expression of protein:
- AVPR2 (PMID 15334381)

Interactions in context:
- Bosentan binds to and results in decreased activity of EDNRA protein (PMID 15334381)
- Bosentan binds to and results in decreased activity of EDNRB protein (PMID 15334381)
